# Daridorexant hydrochloride (JAN/USAN)
KEGG drug D11887
Also called: Quviviq (TN)

[Properties]
Formula: C23H23ClN6O2. HCl
Exact mass: 486.1338
Mol weight: 487.38

[Efficacy]
Hypnotic, Orexin receptor antagonist

[Diseases]
Insomnia

[Targets]
HCRTR

[Pathways of the targets]
Neuroactive ligand-receptor interaction (hsa04080)

[Metabolism]
Enzyme: CYP3A

[Class]
Neuropsychiatric agent
DG03225  Orexin receptor antagonist
Metabolizing enzyme substrate
DG01633  CYP3A/CYP3A4 substrate

[Classification]
Anatomical Therapeutic Chemical (ATC) classification > N NERVOUS SYSTEM > N05 PSYCHOLEPTICS > N05C HYPNOTICS AND SEDATIVES > N05CJ Orexin receptor antagonists > N05CJ03 Daridorexant
USP drug classification > Sleep Disorder Agents > Sleep Promoting Agents > Orexin Receptor Antagonists > Daridorexant
Therapeutic category of drugs in Japan > 1  Agents affecting nervous system and sensory organs > 11  Agents affecting central nervous system > 119  Miscellaneous > 1190  Miscellaneous
Drug groups > Neuropsychiatric agent > DG03225  Orexin receptor antagonist > DG03119  Daridorexant
Drug groups > Metabolizing enzyme substrate > DG01633  CYP3A/CYP3A4 substrate > DG03119  Daridorexant
Target-based classification of drugs > G Protein-coupled receptors > Rhodopsin family > Orexin > HCRTR
New drug approvals in the USA [br08319.html] > New molecular entities and new therapeutic biological products
New drug approvals in Europe [br08329.html] > European public assessment reports (EPAR) authorised medicine
New drug approvals in Japan [br08318.html] > Drugs with new active ingredients
New drug approvals in the USA, Europe and Japan [br08328.html] > Approval dates by FDA, EMA and PMDA
Drug metabolizing enzymes and transporters [br08309.html] > Drug metabolizing enzymes

[Comment]
Treatment of insomnia disorder in adult patients
Therapeutic category: 1190
ATC code: N05CJ03
Chemical structure group: DG03119
Product (DG03119): D11886<US> D11887<JP>

[Cross-references]
CAS: 1792993-84-0
PubChem: 497620300
